argan oil
Homo sapiens, Comparative Toxicogenomics Database, MeSH C555574

Argan oil results in decreased phosphorylation of protein:
- AKT1, MAPK1, MAPK3 (PMID 28849034)

Argan oil results in decreased expression of mRNA:
- MITF, TYR (PMID 28849034)

Argan oil results in increased phosphorylation of protein:
- MITF (PMID 28849034)

Argan oil results in decreased expression of protein:
- TYR (PMID 28849034)

Effects on cell and tissue processes:
- argan oil affects cholesterol metabolic process, in Plasma (PMID 29130532)
- [argan oil affects cholesterol metabolic process] which affects the abundance of Cholesterol, in Plasma (PMID 29130532)
- [argan oil affects cholesterol metabolic process] which affects the abundance of Cholesterol, HDL, in Plasma (PMID 29130532)
- [argan oil affects cholesterol metabolic process] which affects the abundance of Cholesterol, LDL, in Plasma (PMID 29130532)
- argan oil affects melanin biosynthetic process, in Uvea, Melanocytes, Cell Line, Tumor (PMID 28849034)
- [argan oil affects melanin biosynthetic process] which results in decreased abundance of Melanins, in Uvea, Melanocytes, Cell Line, Tumor (PMID 28849034)
- argan oil affects triglyceride biosynthetic process, in Plasma (PMID 29130532)
- [argan oil affects triglyceride biosynthetic process] which affects the abundance of Triglycerides, in Plasma (PMID 29130532)
